Pathway figure: Emerging trends in colorectal cancer: Dysregulated signaling pathways (Review)
Paper: Emerging trends in colorectal cancer: Dysregulated signaling pathways (Review). Rehan Ahmad, et al. Int J Mol Med. 2021 Mar;47(3):14. PMC7834960, F4
Candidate Homo sapiens genes, from OCR of the figure and alias matching: KEAP1, MST1, FADD, CUL3, LATS1, MDM2

Caption: (Left to right) the p53 signaling pathway is activated in response to external stress (UV rays, hypoxia, etc.) and functions to repair DNA damage; the Hippo signaling pathway controls cellular homeostasis and proliferation; the Nrf2/KEAP1 signaling pathway is activated in response to ROS that damage cellular components; the TRAIL-mediated signaling pathway initiates extrinsic and intrinsic apoptosis of cells.
